(crotonyl)adenylate (cpd48252) in ModelSEED biochemistry

formula C14H17N5O8P, charge -1, mass 414.291; SMILES C/C=C/C(=O)OP(=O)([O-])OC[C@H]1O[C@@H](n2cnc3c(N)ncnc32)[C@H](O)[C@@H]1O; InChIKey UNFTUPIAGYZQFW-YPPKKJEXSA-M

MetaCyc CPD-24904

Consumed in:
- ACP + (crotonyl)adenylate <=> AMP + H+ (rxn57707)
- PPi + (crotonyl)adenylate => ATP + H+ + 2-Butenoate (rxn59547)